MNXR148967: 19-hydroxyandrostenedione,reduced-flavoprotein:oxygen 19-oxidoreductase

Reaction: Reduced flavoprotein + O2 + 19-hydroxyandrost-4-ene-3,17-dione = Oxidized flavoprotein + 19-oxo-androst-4-ene-3,17-dione + 2 H2O
Not balanced or not checked.
EC numbers: 1.14.14.1 (unspecific monooxygenase)

The same reaction in each source database:
- ModelSEED rxn12000 (19-hydroxyandrostenedione,reduced-flavoprotein:oxygen 19-oxidoreductase; Aromatase; R04759): O2 + 19-Hydroxyandrostenedione + Reduced flavoprotein = 2 H2O + 19-Oxoandrostendione + Oxidized flavoprotein
